hsa-miR-3690
Homo sapiens, miRTarBase

Content: experimentally tested microRNA to target interactions; genes are those of the organism named

Weak evidence from HITS-CLIP, PMID 19536157 (6):
TRAF2 SDR9C7 PRKCH CRAMP1 KHNYN RCC2

Weak evidence from HITS-CLIP, PMID 23313552 (4):
SCD CHCHD4 RREB1 ACACA

Weak evidence from HITS-CLIP, PMID 23824327 (13):
- RIOK3 (RIO kinase 3)
- TSPAN6 (tetraspanin 6)
- SORBS2 (sorbin and SH3 domain containing 2)
- ZNF486 (zinc finger protein 486)
- STRN (striatin)
- TGFB2 (transforming growth factor beta 2)
- AHCY (adenosylhomocysteinase)
- ANKMY1 (ankyrin repeat and MYND domain containing 1)
- ABCC12 (ATP binding cassette subfamily C member 12)
- STX1B (syntaxin 1B)
- HBEGF (heparin binding EGF like growth factor)
- CRCP (CGRP receptor component)
- SLC35E2A (solute carrier family 35 member E2A (pseudogene))

Weak evidence from HITS-CLIP, PMID 24906430 (1):
APBB2

Weak evidence from PAR-CLIP, PMID 20371350 (4):
- ACTR2 (actin related protein 2)
- CACNG8 (calcium voltage-gated channel auxiliary subunit gamma 8)
- FADS6 (fatty acid desaturase 6)
- TGFBR3 (transforming growth factor beta receptor 3)

Weak evidence from PAR-CLIP, PMID 21572407 (3):
- PRKAA1 (protein kinase AMP-activated catalytic subunit alpha 1)
- ARHGAP11A (Rho GTPase activating protein 11A)
- RAF1 (Raf-1 proto-oncogene, serine/threonine kinase)

Weak evidence from PAR-CLIP, PMID 22012620 (8):
- TFAM (transcription factor A, mitochondrial)
- AGTPBP1 (ATP/GTP binding carboxypeptidase 1)
- SOD2 (superoxide dismutase 2)
- CLPP (caseinolytic mitochondrial matrix peptidase proteolytic subunit)
- MTCL3 (MTCL family member 3)
- DNAJC10 (DnaJ heat shock protein family (Hsp40) member C10)
- ANGEL2 (angel homolog 2)
- PRKD2 (protein kinase D2)

Weak evidence from PAR-CLIP, PMID 22100165 (2):
- CYP3A5 (cytochrome P450 family 3 subfamily A member 5)
- RIMS4 (regulating synaptic membrane exocytosis 4)

Weak evidence from PAR-CLIP, PMID 22291592 (1):
KCNJ6

Weak evidence from PAR-CLIP, PMID 23592263 (4):
C2orf72, EFNA3, TMEM126B, TMEM239

Weak evidence from PAR-CLIP, PMID 24398324 (1):
- CCDC71L (coiled-coil domain containing 71 like)

Weak evidence from PAR-CLIP, PMID 26701625 (7):
- BCL2L1 (BCL2 like 1)
- FBXW8 (F-box and WD repeat domain containing 8)
- GEM (GTP binding protein overexpressed in skeletal muscle)
- GPS1 (G protein pathway suppressor 1)
- HMX1 (H6 family homeobox 1)
- IFNLR1 (interferon lambda receptor 1)
- SLIT3 (slit guidance ligand 3)

Weak evidence from PAR-CLIP, PMID 27292025 (9):
- AGO2 (argonaute RISC catalytic component 2)
- ARFGEF1 (ARF guanine nucleotide exchange factor 1)
- ARL5A (ARF like GTPase 5A)
- CAB39 (calcium binding protein 39)
- RBM43 (RNA binding motif protein 43)
- THOC5 (THO complex subunit 5)
- TMEM65 (transmembrane protein 65)
- TRNP1 (TMF1 regulated nuclear protein 1)
- WIPF2 (WAS/WASL interacting protein family member 2)
